RutR regulon
Hahella chejuensis KCTC 2396, RegPrecise 3

Biological process: Pyrimidine utilization
Effector: Uracil
Regulator family: TetR
Regulator locus tag: HCH_01108
Regulog: RutR - Oceanospirillales/Alteromonadales
Regulator type: Transcription factor
Regulation mode: repressor
Size: 21 genes in 4 operons
Method: comparative genomics reconstruction; positions are relative to the first gene's start codon

Regulated operons:
- xdhA-xdhB-xdhC-allB-allC-pucL-pucM-allA-guaD-COG3748. Site: ACCTGACCATGTAGACAAGT at -157 (score 5.2). Genes: xdhA (HCH_01099): Xanthine dehydrogenase, iron-sulfur cluster and FAD-binding subunit A (1.17.1.4); xdhB (HCH_01098): Xanthine dehydrogenase, molybdenum binding subunit (EC 1.17.1.4); xdhC (HCH_01097): XdhC protein (assists in molybdopterin insertion into xanthine dehydrogenase); allB (HCH_01096): Allantoinase (EC 3.5.2.5); allC (HCH_01095): Allantoicase (EC 3.5.3.4); pucL (HCH_01094): Uricase (EC 1.7.3.3); pucM (HCH_01093): Hydroxyisourate hydrolase (EC 3.5.2.17); allA (HCH_01092): Ureidoglycolate hydrolase (EC 3.5.3.19); guaD (HCH_01091): Guanine deaminase (EC 3.5.4.3); COG3748 (HCH_01090): Predicted inner membrane protein.
- ppuA-ppuC-ppuD-ppuB-ssnA-rutR. Sites: AGTTGATCAATTGGTCAAAT at -235 (score 5.2); AACTGACCAGTTGGCCAAAA at -208 (score 5). Genes: ppuA (HCH_01101): Predicted ABC transporter, ATP-binding protein; ppuC (HCH_01102): Predicted ABC transporter, permease protein; ppuD (HCH_01103): Predicted ABC transporter, inner membrane protein precursor; ppuB (HCH_01105): Predicted ABC transporter, substrate-binding protein precursor; ssnA (HCH_01106): Predicted chlorohydrolase/aminohydrolase; rutR (HCH_01108): Transcriptional regulator RutR of pyrimidine catabolism, TetR family.
- ppuA-ppuC-ppuD. Site: TCTTGACTACTTGGTCAGAA at -111 (score 5.1). Genes: ppuA (HCH_02310): Predicted ABC transporter, ATP-binding protein; ppuC (HCH_02311): Predicted ABC transporter, permease protein; ppuD (HCH_02312): Predicted ABC transporter, inner membrane protein precursor.
- ppuB-add. Site: ACCTGTCCGGCTGGTCATAA at -106 (score 5). Genes: ppuB (HCH_01504): Predicted ABC transporter, substrate-binding protein precursor; add (HCH_01503): Adenosine deaminase (EC 3.5.4.4).
